Text mining of the figure suggests these Homo sapiens genes: LRP1, PMAIP1, PAPSS1, SAT1, KLK3, SH2B2

Caption: Partial sulfur metabolism pathway annotated in the KEGG database (ko00920). Genes in LXY-1T and LXY-4T were marked green
Paper: Neobacillus terrisolis sp. nov. and Neobacillus solisequens sp. nov. Isolated from Soil. Haoyu Wu, et al. Microorganisms. 2025 Nov;13(11). PMC12654729, F5
Pathway figure: Partial sulfur metabolism pathway annotated in the KEGG database (ko00920)
